Ortholog: amino acid or GABA permease
KEGG ortholog K28029
Symbol: UGA4, BAT1

## Genes in model organisms
Saccharomyces cerevisiae (budding yeast): UGA4
Arabidopsis thaliana (thale cress): BAT1
Oryza sativa japonica (Japanese rice): BAT1, 4325822, 4325823, 4325824, 4326066, 4335899, 9268868
